# hsa-miR-29c-5p

Organism: Homo sapiens
Source: miRTarBase
Content: experimentally tested microRNA to target interactions; genes are those of the organism named

Repressed targets with strong evidence (5):
- DNMT3A (DNA methyltransferase 3 alpha): Immunohistochemistry, qRT-PCR, Western blot; PMID 26975503
- PTEN (phosphatase and tensin homolog): Luciferase reporter assay, Western blotting, Immunoprecipitaion (IP), qRT-PCR (site UUUAAAGAGCAUAUUGGUGCUA); PMID 32581152
- WNT4 (Wnt family member 4): Luciferase reporter assay; PMID 26484393
- DNMT3B (DNA methyltransferase 3 beta): Immunohistochemistry, qRT-PCR, Western blot; PMID 26975503
- CPEB4 (cytoplasmic polyadenylation element binding protein 4): Luciferase reporter assay, Western blot; PMID 28060377

Weak evidence from CLASH, PMID 23622248 (3):
- NOB1 (NIN1 (RPN12) binding protein 1 homolog)
- PTER (phosphotriesterase related)
- USP22 (ubiquitin specific peptidase 22)

Weak evidence from PAR-CLIP, PMID 20371350 (1):
BTF3L4

Weak evidence from PAR-CLIP, PMID 21572407 (1):
PPP2R5C

Weak evidence from PAR-CLIP, PMID 23446348 (1):
GTF2F1

Weak evidence from PAR-CLIP, PMID 23592263 (1):
GSE1

Weak evidence from PAR-CLIP, PMID 27292025 (2):
- JAGN1 (jagunal vesicle mediated transporter 1)
- RAB5C (RAB5C, member RAS oncogene family)
